Hydrogen sulfide biosynthesis in Brucella suis biovar 1 (strain 1330)

Class: Sulfur metabolism

Sub-pathway: sulfite from sulfate
Step 1 of 3: Sulfate adenylyltransferase subunit 2, gene cysD (BR0193), UniProt Q8G2W6, EC 2.7.7.4
  sulfate + ATP + H(+) = adenosine 5'-phosphosulfate + diphosphate [RHEA:18133]
  Evidence for the pathway: by sequence model
